Reactions and enzymes of one metabolic pathway
- cyclooctat-9-en-7-ol synthase (EC 4.2.3.146): geranylgeranyl diphosphate + H2O = cyclooctat-9-en-7-ol + diphosphate
   note: natural substrates
   ids: MetaCyc RXN-15429; BRENDA BR51060
- cyclooctat-9-en-7-ol 5-monooxygenase (EC 1.14.99.61): cyclooctat-9-en-7-ol + reduced acceptor + O2 = cyclooctat-9-ene-5,7-diol + acceptor + H2O
   note: natural substrates, generic
   ids: MetaCyc RXN-15431; BRENDA BR52474
- cyclooctatin synthase (EC 1.14.99.62): cyclooctat-9-ene-5,7-diol + reduced acceptor + O2 = cyclooctatin + acceptor + H2O
   note: natural substrates, generic
   ids: MetaCyc RXN-15430; BRENDA BR52475
Gene names in square brackets are Swiss-Prot proteins with that EC number.

Pathway: cyclooctatin biosynthesis (MetaCyc pathway; reactions matched in BKMS-react)